Organism: Homo sapiens

Complexes listed under this subunit:
- [this subunit] x2 [PDB; PDB:1md3, PDB:3dd3, PDB:6ap9, PDB:6gss, PDB:1zgn, PDB:16gs, PDB:9gss, PDB:5dal]

Subunit: GSTP1